Organism: Bacillus subtilis 168
Source: DBTBS 4.1

Genes
Genes Synonyms Direction Genome position Function COG ID
mtrA
- 2384783..2385355 COG0302H
mtrB TRAP - 2384534..2384761

traP-STA  

Operon evidence: plasmid-mediated homologous integration of overlapping DNA fragments of the mtr region
Reference: Gollnick P, et al. (1990)

Promoters

Binding factor Regulation Location Absolute position Binding seq.(cis-element) Experimental evidence
SigA Promoter ND 2385376..2385430 CATTCACTTTGCTTTTAGCGGGGCATATGTGCTAGAATCGAAATTAAATGTATTC Gollnick P, et al. (1990): HM SDS-PAGE RG

Terminator

Terminator sequence Absolute position Position from stop codon Free energy [kcal/mol] Downstream of
CAAACAGCGGGAGGATACAGCCAATTTCTTTTTTTTATGCTATAA
        >>>>>>      <<<<<<<<
2384472..2384491
43..62
-3.9
mtrB

Regulated operon: mtrAB
